SynGO synapse annotation of CTBP2
Organism: Bos taurus
Type: Gene Ontology causal activity model
Rationale: Using immuno electron microscopy, it is demonstrated that RIBEYE is specifically located in the ribbon of the ribbon synapse.. Experimental description: Immunogold electron microscopy was performed largely as previously described (Schmitz and Drenckhahn 1993). Bovine retina fixed with 2% freshly depolymerized paraformaldehyde, 0.1% glutaraldehyde in PBS for 3 hr at 4°C were washed with PBS (six times, each for 10 min) and infiltrated with 0.5% tannic acid (Mallinckrodt) in PBS (1 hr at 4°C).

Annotated activities:
1. activity of CTBP2 [PMID 11163272]
   occurs in: presynaptic active zone cytoplasmic component (part of photoreceptor ribbon synapse) [PMID 11163272]

Gene products: CTBP2